adenine DNA glycosylase (EC 3.2.2.31): catalytic mechanism

Oxidative DNA damage is caused by reactive oxygen species that are generated during aerobic respiration and immune response. The oxidative lesions in DNA caused are repaired by the base excision repair pathway. Hydroxyl radicals rapidly react with guanine C8 producing a steady state level of mutagenic 8-oxoguanines in cells. It also creates 8-oxo-GTP that, like 8-oxoguanines in DNA template, is often mispaired with adenine by replicative polymerases, creating A-T to C-G and G-C to T-A transversion mutations. DNA glycosylase MutY recognises the mutational intermediate 8-oxoguanine-adenine mispair and excises adenine from the mispair. This creates an abasic site that is then processed by the multi-enzyme base excision repair pathway. The sequence of MutY is conserved from bacteria to humans suggesting its fundamental importance in DNA repair. Mutations of MutY increases transversion frequencies and hence cancer susceptibility in human. MutY belongs to the base excision repair glycosylases superfamily which includes both pure DNA glycosylases and DNA glycosylase/lyases. The most conserved structural element in this family is the Helix-hairpin-Helix (HhH) motif. A revised MutY reaction mechanism was published in 2016, which involves a covalent intermediate and two oxocarbenium ion-like transition states. There is sufficient structural, mutagenesis and biochemical date to support the proposed mechanism described.
Reference protein: Adenine DNA glycosylase, mutY (P83847) of Geobacillus stearothermophilus (Bacillus stearothermophilus)
Reaction: water (CHEBI:15377) + 2'-deoxyadenosine (CHEBI:17256) => 2-deoxy-D-ribofuranose (CHEBI:90761) + adenine (CHEBI:16708)

Mechanism proposal 1 (rating 3 of 3): MutY has three key catalytic residues involved in the proposed double displacement reaction consisting of base excision of adenine and hydrolysis steps with two oxocarbenium ion-like transition states. In the reaction mechanism described, the adenine would have been flipped out of a DNA polymer if it is mis-paired with 8-oxoguanine by the enzyme. The reaction mechanism begins with adenine isomerising from 2'-endo to 3'-exo conformation, enabling Glu43 to protonate adenine via a water molecule and cause hydrolytic cleavage of the N-glycosydic bond between adenine and the deoxyribose sugar in an Sn1 mechanism. Asp144 then forms a covalent intermediate with the deoxyribose sugar which is then subject to nucleophilic attack by an Glu43 activated water molecule. This results in an AP site where the adenine has been excised from the sugar-phosphate backbone in polymeric DNA.
Step 1. Adenine is protonated by Glu43 via a water molecule.
Step 2. Following adenine protonation, the N-glycosyl bond is broken to form an oxocarbenium ion intermediate.
Step 3. Asp144 attacks the oxocarbenium ion to form a covalent intermediate, enabling time for adenine to leave the active site.
Step 4. Another water molecule is activated by Glu43 abstracting a proton which then acts as a nucleophile and attacks the carbon of the C-O bond to Asp144. This results in the formation of 2-deoxy-D-ribofuranose and the catalytic residues are now ready to excise another adenine.
Chemical components: bimolecular nucleophilic addition, enzyme-substrate complex formation, intermediate terminated, overall product formed, bimolecular nucleophilic substitution, native state of enzyme regenerated, proton relay, enzyme-substrate complex cleavage, intermediate formation, heterolysis, overall reactant used, elimination (not covered by the Ingold mechanisms), proton transfer
References: MutY catalytic core, mutant and bound adenine structures define specificity for DNA repair enzyme superfamily (PMID:9846876); Transition-state analysis of the DNA repair enzyme MutY. (PMID:18393424); Structure and stereochemistry of the base excision repair glycosylase MutY reveal a mechanism similar to retaining glycosidases. (PMID:26673696)

Catalytic residues:
- Glu43 (Glu43 in PDB 6u7t chain A): activator, proton acceptor, proton donor
- Tyr126 (Tyr126 in PDB 6u7t chain A): electrostatic stabiliser
- Asp144 (Asp144 in PDB 6u7t chain A): covalently attached, nucleofuge, nucleophile
